Organism: multiple species (generic pathway)

Steps (the source gives no order; links and order are inferred where one step's product is used by another):

Reaction 1: Truncation
pro-tPA -> ? + tPA {active}
Location: cytosol
Where:
  pro-tPA: family of Homo sapiens PLAT; Macaca mulatta PLAT; Mus musculus Plat; Pan troglodytes PLAT; Rattus norvegicus Plat
  tPA: family of Homo sapiens PLAT; Macaca mulatta PLAT; Mus musculus Plat; Pan troglodytes PLAT; Rattus norvegicus Plat
Leads to: step 2

Reaction 2: Transport
tPA {active} [cytosol] -> tPA {active}
Leads to: step 6, step 3

Reaction 3: Heterodimer association
tPA {active} + PAI-1 -> Complex (PAI-1/tPA)
Where:
  PAI-1: family of Homo sapiens SERPINE1; Canis lupus familiaris SERPINE1; Macaca mulatta SERPINE1; Mus musculus Serpine1; Pan troglodytes SERPINE1; Rattus norvegicus Serpine1
  Complex (PAI-1/tPA) = complex of tPA, PAI-1

Reaction 4: Heterodimer association
Complex (uPAR/GPI linker) + pro-uPA -> Complex (GPI linker/uPAR/ pro-uPA)
Where:
  Complex (uPAR/GPI linker) = complex of uPAR, GPI linker
  uPAR: family of Homo sapiens PLAUR; Bos taurus PLAUR; Mus musculus Plaur
  pro-uPA: family of Homo sapiens PLAU; Bos taurus PLAU; Gallus gallus PLAU; Macaca mulatta PLAU; Mus musculus Plau; Pan troglodytes PLAU
  Complex (GPI linker/uPAR/ pro-uPA) = complex of uPAR, pro-uPA, GPI linker
Leads to: step 5

Reaction 5: Truncation
Complex (GPI linker/uPAR/ pro-uPA) -> Complex (GPI linker/uPAR/ uPA) {active} + ?
Catalyst: Plasmin {active}
Where:
  Complex (GPI linker/uPAR/ uPA) {active} = complex of GPI linker, uPA, uPAR
  uPA: family of Homo sapiens PLAU; Bos taurus PLAU; Gallus gallus PLAU; Macaca mulatta PLAU; Mus musculus Plau; Pan troglodytes PLAU; Rattus norvegicus Plau
  Plasmin: family of Homo sapiens LPA, PLG; Bos taurus PLG; Macaca mulatta PLG; Mus musculus Plg; Pan troglodytes PLG; Rattus norvegicus Plg
Leads to: step 6, step 8, step 9

Reaction 6: Truncation
Fibrin {active} + Plasminogen -> ? + Plasmin {active}
Catalyst: Complex (GPI linker/uPAR/ uPA) {active} | tPA {active}
Where:
  Fibrin: family of Homo sapiens FGB, FGG, FGA; Bos taurus FGB, FGG; Gallus gallus FGA, FGG; Macaca mulatta FGB, FGG; Mus musculus Fgb, Fgg; Pan troglodytes FGA, FGB, FGG; Rattus norvegicus Fga, Fgb
  Plasminogen: family of Homo sapiens LPA, PLG; Bos taurus PLG; Macaca mulatta PLG; Mus musculus Plg; Pan troglodytes PLG; Rattus norvegicus Plg
Leads to: step 7, step 5, step 19, step 13, step 15, step 17, step 11

Reaction 7: State transition
Thrombus (fibrin clot) -> Fibrin {active}
Catalyst: Plasmin {active}
Leads to: step 6, step 10

Reaction 8: Heterodimer association
Complex (GPI linker/uPAR/ uPA) {active} + PAI-2 -> Complex (GPI linker/uPAR/ uPA/PAI-2)
Where:
  PAI-2: family of Homo sapiens SERPINB2; Macaca mulatta SERPINB2; Mus musculus Serpinb2; Pan troglodytes SERPINB2; Rattus norvegicus Serpinb2
  Complex (GPI linker/uPAR/ uPA/PAI-2) = complex of PAI-2, uPAR, uPA, GPI linker

Reaction 9: Heterodimer association
PAI-1 + Complex (GPI linker/uPAR/ uPA) {active} -> Complex (uPAR/GPI linker/ uPA/PAI-1)
Where:
  Complex (uPAR/GPI linker/ uPA/PAI-1) = complex of PAI-1, GPI linker, uPA, uPAR

Reaction 10: State transition
Fibrin {active} -> Fibrin C-terminal truncation
Negative regulators: TAFI
Where:
  Fibrin C-terminal truncation: family of Homo sapiens FGA; Gallus gallus FGA; Pan troglodytes FGA; Rattus norvegicus Fga
  TAFI: family of Homo sapiens CPB2; Mus musculus Cpb2; Pan troglodytes CPB2; Rattus norvegicus Cpb2

Reaction 11: Heterodimer association
alpha2 antiplasmin + Plasmin {active} -> Complex (Plasmin/alpha2 antiplasmin)
Where:
  alpha2 antiplasmin: family of Homo sapiens SERPINF2; Bos taurus SERPINF2; Macaca mulatta SERPINF2; Mus musculus Serpinf2
  Complex (Plasmin/alpha2 antiplasmin) = complex of alpha2 antiplasmin, Plasmin

Reaction 12: Transport
pro-MMP-9 -> pro-MMP-9
Where:
  pro-MMP-9: any of MMP9
Leads to: step 13

Reaction 13: Truncation
pro-MMP-9 -> ? + MMP-9 {active}
Catalyst: Plasmin {active}

Reaction 14: Transport
pro-MMP-3 -> pro-MMP-3
Where:
  pro-MMP-3: family of Homo sapiens MMP3; Macaca mulatta MMP3; Mus musculus Mmp3; Pan troglodytes MMP3; Rattus norvegicus Mmp3
Leads to: step 15

Reaction 15: Truncation
pro-MMP-3 -> MMP-3 {active} + ?
Catalyst: Plasmin {active}
Where:
  MMP-3: family of Homo sapiens MMP3; Macaca mulatta MMP3; Mus musculus Mmp3; Pan troglodytes MMP3; Rattus norvegicus Mmp3

Reaction 16: Transport
pro-MMP-1 -> pro-MMP-1
Where:
  pro-MMP-1: family of Homo sapiens MMP1; Bos taurus MMP1; Macaca mulatta MMP1; Pan troglodytes MMP1
Leads to: step 17

Reaction 17: Truncation
pro-MMP-1 -> MMP-1 {active} + ?
Catalyst: Plasmin {active}
Where:
  MMP-1: family of Homo sapiens MMP1; Bos taurus MMP1; Macaca mulatta MMP1; Pan troglodytes MMP1

Reaction 18: Transport
pro-MMP-13 -> pro-MMP-13
Where:
  pro-MMP-13: family of Homo sapiens MMP13; Bos taurus MMP13; Canis lupus familiaris MMP13; Macaca mulatta MMP13; Mus musculus Mmp13, Mmp8; Rattus norvegicus Mmp13, Mmp8
Leads to: step 19

Reaction 19: Truncation
pro-MMP-13 -> MMP-13 {active} + ?
Catalyst: Plasmin {active}
Where:
  MMP-13: family of Homo sapiens MMP13; Bos taurus MMP13; Canis lupus familiaris MMP13; Macaca mulatta MMP13; Mus musculus Mmp13, Mmp8; Rattus norvegicus Mmp13, Mmp8

Participating genes (16): CPB2, FGA, FGB, FGG, LPA, MMP1, MMP13, MMP3, MMP9, PLAT, PLAU, PLAUR, PLG, SERPINB2, SERPINE1, SERPINF2

Name of the pathway: Plasminogen activating cascade
PANTHER Pathway P00050

The plasminogen activation cascade is a serine protease cascade in which the inactive zymogen plasminogen is converted into plasmin. Plasmin's primary function is thought to be the dissolution of blood clots. Plasmin is also thought to act as a proteolytic activator of other processes including tissue remodeling through its activation of the matrix metalloproteases.
Medline=11382594
OMIM=173350
PMID: 11382594